Regulator: 40S cytosolic small ribosomal subunit
Type: complex
Organism: Homo sapiens
Identifier: SIGNOR-C286
Members: RPS17, RPSA, RPS2, RPS4Y1, RPS3, RPS12, RPS19, RPS27, RPS9, RPS5, RPS10, RPS20, RPS3A, RPS7, RPS8, RPS15A, RPS16, RPS14, RPS23, RPS18, RPS29, RPS13, RPS11, RPS4X, RPS6, RPS15, RPS24, RPS25, RPS26, RPS28, FAU, RPS27A, RPS21, RPS27L, RPS4Y2

Targets:
- 40S cytosolic small ribosomal subunit (complex) up-regulates Protein_synthesis (phenotype) (indirect). PMID 25901680
- 40S cytosolic small ribosomal subunit (complex) is a component of 43S_pre_initiation_complex (complex). PMID 35489072
- 40S cytosolic small ribosomal subunit (complex) is a component of 80S_cytosolic_ribosome (complex). PMID 35489072